Type: protein
Organism: Homo sapiens

Curated causal relations that act on it:
1. Ub:E2 (complex: E2 conjugating enzyme, Ubiquitin) up-regulates the activity of [this protein] by ubiquitination.
  Evidence (PMID 34199813; Homo sapiens): The ubiquitination process is mediated sequentially by three classes of enzymes consisting of a Ub-activating enzyme E1, a Ub-conjugating enzyme E2, and a Ub ligase E3. Ub is first activated by E1 in an adenosine 5′-triphosphate (ATP)-dependent manner t

Regulated entity: MARCHF2
Identifier: Q9P0N8
Protein name: E3 ubiquitin-protein ligase MARCHF2